MNXR165689: phosphatidylinositol N-acetylglucosaminyltransferase

Reaction: UDP (MNXM1102128) + H(+) (MNXM1) + a 6-(N-acetyl-alpha-D-glucosaminyl)-1-(1,2-diacyl-sn-glycero-3-phospho)-1D-myo-inositol (MNXM741477) = UDP-N-acetyl-alpha-D-glucosamine (MNXM1104529) + a 1,2-diacyl-sn-glycero-3-phospho-(1D-myo-inositol) (MNXM1364165)
Mass and charge balanced.
EC numbers: 2.4.1.198 (phosphatidylinositol N-acetylglucosaminyltransferase)

The same reaction in each source database:
- Rhea 14789: a 1,2-diacyl-sn-glycero-3-phospho-(1D-myo-inositol) + UDP-N-acetyl-alpha-D-glucosamine = a 6-(N-acetyl-alpha-D-glucosaminyl)-1-(1,2-diacyl-sn-glycero-3-phospho)-1D-myo-inositol + UDP + H(+)
